Ligand: PF-592379
Type: synthetic organic

Targets:
- D3 receptor [DRD3] (agonist; pIC50 6.7; human; PMID 22470105)
- D4 receptor [DRD4] (agonist; pIC50 5.4; human; PMID 22470105)